A drug

## Properties
Component: Chlorpheniramine maleate, Acetaminophen, Salicylamide, Anhydrous caffeine

## Efficacy
Cold remedy

The drug described above: Chlorpheniramine maleate, acetaminophen, salicylamide and anhydrous caffeine
KEGG drug D04044
Also called: LL (TN)

## Classification
Anatomical Therapeutic Chemical (ATC) classification > N NERVOUS SYSTEM > N02 ANALGESICS > N02B OTHER ANALGESICS AND ANTIPYRETICS > N02BA Salicylic acid and derivatives > N02BA55 Salicylamide, combinations excl. psycholeptics
Anatomical Therapeutic Chemical (ATC) classification > R RESPIRATORY SYSTEM > R06 ANTIHISTAMINES FOR SYSTEMIC USE > R06A ANTIHISTAMINES FOR SYSTEMIC USE > R06AB Substituted alkylamines > R06AB54 Chlorphenamine, combinations
Therapeutic category of drugs in Japan > 1  Agents affecting nervous system and sensory organs > 11  Agents affecting central nervous system > 118  Common cold drugs > 1180  Common cold drugs

## Comment
Mixture of Chlorpheniramine maleate, Acetaminophen, Salicylamide and Anhydrous caffeine
Therapeutic category: 1180
ATC code: N02BA55 R06AB54
Product: D04044<JP>

## Cross-references
PubChem: 17398014
